Compound: ADP-L-glycero-beta-D-manno-heptose
KEGG compound C06398

Properties:
Formula: C17H27N5O16P2
Exact mass: 619.0928
Mol weight: 619.37

Reactions:
ADP-D-glycero-beta-D-manno-heptose <=> ADP-L-glycero-beta-D-manno-heptose (R05176, EC 5.1.3.20)
ADP-L-glycero-beta-D-manno-heptose + G00651 <=> ADP + G06499 (R13003, EC 2.4.99.23)
ADP-L-glycero-beta-D-manno-heptose + G06499 <=> ADP + G13207 (R13004, EC 2.4.99.24)
ADP-L-glycero-beta-D-manno-heptose + G13208 <=> ADP + G13209 (R13005, EC 2.4.99.25)

Pathways:
Lipopolysaccharide biosynthesis (map00540)
O-Antigen nucleotide sugar biosynthesis (map00541)
Metabolic pathways (map01100)
Biosynthesis of nucleotide sugars (map01250)

Modules:
ADP-LDmanHep biosynthesis, sedoheptulose-7P => ADP-LDmanHep (M00064)

Classification:
Nucleotide sugars [br08020.html] > Monosaccharides vs nucleotides

Comment:
ADP-D-glycero-beta-D-manno-heptose

Cross-references:
PubChem: 8634
ChEBI: 15915
PDB-CCD: AYU[PDBj]
J-GLOBAL: J1.691.272G
